Text mining of the figure suggests these Homo sapiens genes: FAS, ACY1, SLC25A1, ACLY, SCD, PTMS
Text mining of the figure suggests these Mus musculus genes: Fas, Cpt2, Acy1, Slc25a1, Acly, Acc, Ptms

Caption: Overview of lipid metabolism. Lipid metabolism consists of two distinct arms, namely, fatty acid oxidation (β-oxidation) and lipid synthesis. The peroxisome proliferator-activated receptor (PPAR) family of transcription factors regulates the expression of genes involved in β-oxidation, as depicted in blue. However, the sterol regulatory element binding protein (SREBP) family of transcription factors controls the expression of enzymes and transport proteins required for fatty acid and cholesterol synthesis, as shown in red. Briefly, cytosolic fatty acids (FAs) are activated by fatty acyl-CoA synthetase (FACS), which introduces a CoA adduct, yielding fatty acyl-CoA. Long-chain fatty acyls enter the mitochondria for oxidation via the carnitine shuttle system. Carnitine palmitoyl-transferase 1 (Cpt1), located on the outer mitochondrial membrane, exchanges the CoA adduct for a carnitine molecule, forming acylcarnitine. Acylcarnitines are transported into the mitochondrial matrix through carnitine acyl-carnitine translocase (CACT), where they are reconverted back to fatty acyl-CoA by the action of Cpt2. Once inside the matrix, fatty acyl-CoA undergoes a series of dehydration, hydration and thiolysis reactions (β-oxidation), which generate NADH and FADH2 reducing equivalents and acetyl-CoA. NADH and FADH2 donate electrons to complexes 1 and 2 of the electron transport chain and acetyl-CoA enters the tricarboxylic acid (TCA) cycle. In the TCA cycle, acetyl-CoA is converted into citrate, which may be exported to the cytosol through Slc25a1. The enzyme ATP citrate lyase (ACLY) catalyses the conversion of cytosolic citrate to acetyl-CoA, which is an important step in endogenous lipid synthesis. Cytosolic acetyl-CoA is converted to malonyl-CoA through the action of acetyl-CoA carboxylase (ACC), which together form the major substrates for fatty acid synthesis by the multienzyme complex fatty acid synthase (FASN). FASN catalyzes the synthesis of palmitic acid, a 16 carbon saturated fatty acid, which may be converted into palmitoleic acid, a 16-carbon unsaturated fatty acid through the action of stearoyl-CoA desaturase (SCD). In addition, cytosolic acetyl-CoA may enter the mevalonate pathway, resulting in the production of cholesterol and other steroids. Together, fatty acids and cholesterol play an important role in membrane synthesis and signaling and can also be stored in lipid droplets to be later used as a fuel source
Paper: Diet, lipids, and antitumor immunity. Hannah Prendeville, et al. Cell Mol Immunol. 2022 Mar;19(3):432-444. PMC8891265, F1
Pathway figure: Diet, lipids, and antitumor immunity
